mono(ethylene terephthalate) hydrolase
Rhea reaction RHEA:49532

Enzyme classification: EC 3.1.1.102, mono(ethylene terephthalate) hydrolase
Equation: 4-[(2-hydroxyethoxy)carbonyl]benzoate + H2O = terephthalate + ethylene glycol + H(+)
Left side:
- 4-[(2-hydroxyethoxy)carbonyl]benzoate: CHEBI:131704; formula C10H9O5, charge -1; SMILES O=C([O-])c1ccc(C(=O)OCCO)cc1
- H2O [water]: CHEBI:15377; formula H2O, charge 0; SMILES O
Right side:
- terephthalate [terephthalate(2−)]: CHEBI:30043; formula C8H4O4, charge -2; SMILES O=C([O-])c1ccc(C(=O)[O-])cc1
- ethylene glycol: CHEBI:30742; formula C2H6O2, charge 0; SMILES OCCO
- H(+) [hydron]: CHEBI:15378; formula H, charge 1; SMILES [H+]
Reaction SMILES (left to right): O=C([O-])C1=CC=C(C(=O)OCCO)C=C1.[H]O[H]>>O=C([O-])C1=CC=C(C(=O)[O-])C=C1.OCCO.[H+]
Status: approved, chemically balanced.
Cross-references: MetaCyc RXN-17826

Enzymes curated in Swiss-Prot (3 proteins, 2 organisms):
- Pseudideonella sakaiensis (Ideonella sakaiensis): ISF6_0224, Mono(2-hydroxyethyl) terephthalate hydrolase (A0A0K8P8E7; physiological direction left-to-right; experimental; PMID:26965627, PMID:30979881)
- Unknown prokaryotic organism: Poly(ethylene terephthalate) hydrolase PHL7 (A0AA82WPD4; physiological direction left-to-right; experimental; PMID:34129279, PMID:37019924); Leaf-branch compost cutinase (G9BY57; experimental; PMID:22194294, PMID:32269349)

Literature: PMID:26965627
